Pla2g4b, phospholipase A2, group IVB (cytosolic) (Mus musculus)
============================================================

Lipid-related gene in the LIPID MAPS Proteome Database (LMP006582). Gene ID 211429. UniProt Q06G06.

Synonyms: A030011C02Rik; Gm1013; cPLA2-beta
Map Location: 2 E5 2
Similarity: Contains 1 C2 domain.
GO function: lysophospholipase activity (IDA); phospholipase A2 activity (IDA)
GO process: phospholipid catabolic process (IEA)
Domains: Acyl transferase/acyl hydrolase/lysophospholipase; C2 domain; Lysophospholipase, catalytic domain